Regulator: BBS2 (Bardet-Biedl syndrome 2)
Species: Homo sapiens
Database: CollecTRI2
Regulator class: candidate transcription cofactor
Content: signed links from curated resources and from text mining of abstracts (ExTRI2); counts in brackets are statements of an increase or a decrease

Activated targets (4):
- CMPK1 (cytidine/uridine monophosphate kinase 1): ExTRI2 (2 up, 0 down); PMID 17491267
- DYNC1H1 (dynein cytoplasmic 1 heavy chain 1): ExTRI2; PMID 20852044
- GLI1 (GLI family zinc finger 1): ExTRI2; PMID 28717663
- STAT3 (signal transducer and activator of transcription 3): ExTRI2; PMID 19150989

Repressed targets (2):
- NOS2 (nitric oxide synthase 2): ExTRI2 (1 up, 1 down); PMID 20852044, 15051645
- NOS3 (nitric oxide synthase 3): ExTRI2; PMID 20852044

Targets with no sign in the literature, given a positive sign by the database's default rules (5):
- ALMS1 (ALMS1 centrosome and basal body associated protein): ExTRI2; PMID 28717663
- BBS4 (Bardet-Biedl syndrome 4): ExTRI2; PMID 11381270
- BBS5 (Bardet-Biedl syndrome 5): ExTRI2; PMID 27520585
- PLLP (plasmolipin): ExTRI2; PMID 11707781
- RHOA (ras homolog family member A): ExTRI2; PMID 23716571
